Category: plasma membrane transmembrane
Organism: Homo sapiens
Source: HPMR, locational category of intercellular communication

Members (870):
ACKR1, ACKR3, ACKR4, ACVR1B, ACVR1C, ACVR2A, ACVR2B, ACVRL1, ADCYAP1R1, ADGRA1, ADGRA2, ADGRA3, ADGRB1, ADGRB2, ADGRB3, ADGRD1, ADGRD2, ADGRE1, ADGRE3, ADGRE4P, ADGRE5, ADGRF1, ADGRF2P, ADGRF3, ADGRF4, ADGRF5, ADGRG1, ADGRG2, ADGRG3, ADGRG4, ADGRG5, ADGRG6, ADGRG7, ADGRL1, ADGRL2, ADGRL3, ADGRL4, ADGRV1, ADIPOR1, ADIPOR2, ADORA1, ADORA2A, ADORA2B, ADORA3, ADRA1A, ADRA1B, ADRA1D, ADRA2A, ADRA2B, ADRA2C
ADRB1, ADRB2, ADRB3, AGR2, AGTR1, AGTR2, ALK, AMFR, AMHR2, AMIGO1, APLNR, ASGR1, ASGR2, ATP6AP2, ATRN, AVPR1A, AVPR1B, AVPR2, AXL, BAMBI, BDKRB1, BDKRB2, BEX3, BMPR1A, BMPR1B, BMPR2, BOC, BRS3, BUD31, C3AR1, C5AR1, C5AR2, CALCRL, CASR, CCKAR, CCKBR, CCR1, CCR10, CCR2, CCR3, CCR4, CCR5, CCR6, CCR7, CCR8, CCR9, CCRL2, CD151, CD207, CD248
CD27, CD300LB, CD36, CD37, CD3G, CD44, CD47, CD53, CD63, CD81, CD82, CD93, CDON, CELSR1, CELSR2, CELSR3, CHRM1, CHRM2, CHRM3, CHRM4, CHRM5, CLEC10A, CLEC12A, CLEC1B, CLEC2D, CLEC4M, CLEC5A, CMKLR1, CNR1, CNR2, CNTNAP1, COLEC12, CRHR1, CRHR2, CRLF1, CSF1R, CSF2RA, CSF2RB, CSF3R, CX3CR1, CXCR1, CXCR2, CXCR3, CXCR4, CXCR5, CXCR6, CYSLTR1, CYSLTR2, DCC, DDR1
DDR2, DGCR2, DRD1, DRD2, DRD3, DRD4, DRD5, EDA2R, EDAR, EDNRA, EDNRB, EGFR, EPHA1, EPHA2, EPHA3, EPHA4, EPHA5, EPHA6, EPHA7, EPHA8, EPHB1, EPHB2, EPHB3, EPHB4, EPHB6, EPOR, ERBB2, ERBB3, ERBB4, F2R, F2RL1, F2RL2, F2RL3, FAS, FCER2, FCGR3A, FFAR1, FFAR2, FFAR3, FFAR4, FGFR1, FGFR2, FGFR3, FGFR4, FGFRL1, FLT1, FLT3, FLT4, FOLR3, FPR1
FPR2, FPR3, FSHR, FZD10, FZD2, FZD3, FZD4, FZD5, FZD6, FZD7, FZD8, FZD9, GABBR1, GABBR2, GALR1, GALR2, GALR3, GCGR, GFRA4, GHRHR, GHSR, GIPR, GLP1R, GLP2R, GNRHR2, GPBAR1, GPER1, GPR101, GPR107, GPR108, GPR119, GPR132, GPR135, GPR137B, GPR137C, GPR139, GPR141, GPR142, GPR143, GPR146, GPR148, GPR150, GPR151, GPR152, GPR155, GPR156, GPR160, GPR161, GPR171, GPR173
GPR174, GPR176, GPR18, GPR182, GPR183, GPR19, GPR20, GPR21, GPR22, GPR25, GPR26, GPR27, GPR31, GPR32, GPR34, GPR35, GPR37L1, GPR39, GPR42, GPR45, GPR50, GPR52, GPR55, GPR61, GPR63, GPR65, GPR68, GPR75, GPR78, GPR82, GPR83, GPR84, GPR85, GPR87, GPR88, GPR89A, GPRC5A, GPRC5B, GPRC5C, GPRC5D, GPRC6A, GRM1, GRM2, GRM3, GRM4, GRM5, GRM6, GRM7, GRM8, GRPR
GUCY2C, GUCY2D, GUCY2F, HCAR1, HCAR2, HCAR3, HCRTR1, HCRTR2, HEXIM1, HFE, HMMR, HRH1, HRH2, HRH3, HRH4, HTR1A, HTR1B, HTR1E, HTR1F, HTR2A, HTR2B, HTR2C, HTR4, HTR5A, HTR6, HTR7, IFNAR1, IFNAR2, IFNGR1, IFNGR2, IFNLR1, IGF1R, IGF2R, IL10RA, IL10RB, IL11RA, IL12RB1, IL12RB2, IL13RA1, IL13RA2, IL15RA, IL17RA, IL17RB, IL17RC, IL18R1, IL18RAP, IL1R1, IL1R2, IL1RAPL1, IL1RAPL2
IL1RL1, IL20RA, IL20RB, IL21R, IL22RA1, IL22RA2, IL23R, IL2RA, IL2RB, IL2RG, IL31RA, IL3RA, IL4R, IL6R, IL6ST, IL7R, IL9R, INSRR, ITGA10, ITGA11, ITGA2B, ITGA3, ITGA4, ITGA5, ITGA6, ITGA7, ITGA8, ITGA9, ITGAD, ITGAE, ITGAL, ITGAM, ITGAV, ITGAX, ITGB1, ITGB1BP1, ITGB2, ITGB3, ITGB4, ITGB5, ITGB6, ITGB7, ITGB8, ITGBL1, IZUMO1, JMJD6, KDR, KIR2DL1, KIR2DL2, KIR2DL3
KIR2DL4, KIR2DS1, KIR2DS2, KIR2DS3, KIR2DS4, KIR2DS5, KIR3DL1, KIR3DL2, KIR3DS1, KISS1R, KLRB1, KLRC1, KLRC2, KLRC3, KLRC4, KLRD1, KLRF1, KLRG1, KLRK1, KREMEN1, KREMEN2, LAYN, LEPR, LGR4, LGR5, LGR6, LHCGR, LIFR, LILRA1, LILRA3, LILRB1, LILRB2, LILRB3, LILRB4, LILRB5, LINGO1, LINGO2, LINGO3, LINGO4, LPAR2, LPAR3, LPAR4, LPAR5, LPAR6, LRP10, LRP11, LRP12, LRP2, LRP3, LRP5
LRP8, LRRC4B, LRRC4C, LTB4R, LTB4R2, LTBR, LTK, LY75, LY96, MAS1, MAS1L, MC1R, MC2R, MC3R, MC4R, MC5R, MCHR1, MCHR2, MEGF11, MERTK, MET, MGRN1, MLNR, MRC1, MRC2, MRGPRD, MRGPRE, MRGPRF, MRGPRX1, MRGPRX2, MRGPRX3, MRGPRX4, MST1R, MTNR1A, MTNR1B, MUSK, NCR1, NCR2, NCR3, NCSTN, NECTIN1, NECTIN2, NECTIN3, NECTIN4, NEO1, NGFR, NMBR, NMUR1, NMUR2, NOTCH1
NOTCH2, NOTCH3, NOTCH4, NPBWR1, NPBWR2, NPFFR1, NPFFR2, NPR1, NPR2, NPR3, NPSR1, NPY1R, NPY2R, NPY4R, NPY5R, NPY6R, NRP1, NRP2, NRXN1, NRXN2, NRXN3, NTRK1, NTRK2, NTRK3, NTSR1, NTSR2, OGFR, OPN1LW, OPN1MW, OPN1SW, OPN3, OPN4, OPN5, OPRK1, OPRL1, OPRM1, OR10A4, OR10A5, OR10A7, OR10AD1, OR10G8, OR10G9, OR10H1, OR10H2, OR10H3, OR10H4, OR10J1, OR10J5, OR10Q1, OR10S1
OR10T2, OR10X1, OR10Z1, OR11A1, OR11H6, OR12D2, OR12D3, OR13C3, OR13C4, OR13C5, OR13C9, OR14A16, OR14C36, OR14L1, OR1A1, OR1A2, OR1D2, OR1D4, OR1E1, OR1E2, OR1F1, OR1F2P, OR1G1, OR1I1, OR1L8, OR1M1, OR1S1, OR1S2, OR2A4, OR2AG1, OR2AP1, OR2B11, OR2B2, OR2C1, OR2C3, OR2D2, OR2D3, OR2F1, OR2H1, OR2H2, OR2M5, OR2S2, OR2T10, OR2T12, OR2T34, OR2T4, OR2W1, OR2Y1, OR3A1, OR3A3
OR4C12, OR4D2, OR4F3, OR4K14, OR4L1, OR4S1, OR4S2, OR4X2, OR51A7, OR51B2, OR51B4, OR51E2, OR51F1, OR51L1, OR51S1, OR52A1, OR52B2, OR52R1, OR52W1, OR52Z1P, OR56B4, OR5A2, OR5AR1, OR5B21, OR5D18, OR5I1, OR5L1, OR5M3, OR5M8, OR5P2, OR5P3, OR5T2, OR5V1, OR6A2, OR6C6, OR6K6, OR6N1, OR6P1, OR6Q1, OR6T1, OR7A17, OR7A5, OR7C2, OR7D2, OR7D4, OR8B12, OR8B4, OR8B8, OR8H1, OR8I2
OR8K3, OR8K5, OR8U3, OR9G4, OR9I1, OSMR, OXER1, OXGR1, OXTR, P2RY1, P2RY10, P2RY11, P2RY12, P2RY13, P2RY14, P2RY2, P2RY4, P2RY6, P2RY8, PAQR3, PAQR5, PAQR6, PAQR7, PAQR9, PDGFRA, PDGFRB, PLA2R1, PLAUR, PLXNA1, PLXNA2, PLXNA3, PLXNA4, PLXNB1, PLXNB2, PLXNB3, PLXNC1, PLXND1, PRLHR, PRLR, PROCR, PROKR1, PROKR2, PRPH, PRPH2, PTAFR, PTCH1, PTCH2, PTGDR, PTGDR2, PTGER1
PTGER2, PTGER3, PTGER4, PTGFR, PTGIR, PTH1R, PTH2R, PTK7, PTPRA, PTPRD, PTPRE, PTPRF, PTPRG, PTPRH, PTPRJ, PTPRK, PTPRM, PTPRN2, PTPRO, PTPRS, PTPRT, PTPRU, PTPRZ1, QRFPR, RAMP1, RAMP2, RAMP3, RASSF8, RELL1, RELL2, RELT, RET, RGR, RHO, ROBO1, ROBO2, ROBO3, ROBO4, ROM1, ROR1, ROR2, ROS1, RPSA, RRH, RXFP1, RXFP2, RXFP3, RXFP4, RYK, S1PR2
S1PR3, S1PR4, S1PR5, SCARB1, SCARF1, SCTR, SDC1, SDC2, SDC3, SDC4, SELL, SELP, SEZ6L2, SIGMAR1, SMO, SORL1, SORT1, SSTR1, SSTR2, SSTR3, SSTR4, SSTR5, STAB2, STRA6, SUCNR1, TAAR2, TAAR3P, TAAR5, TAAR6, TAAR8, TAAR9, TACR2, TAS1R1, TAS1R2, TAS1R3, TBXA2R, TEK, TFG, TFR2, TFRC, TGFBR1, TGFBR2, TGFBR3, THBD, TIE1, TLR10, TLR2, TLR3, TLR4, TLR5
TLR6, TLR7, TLR8, TLR9, TM4SF1, TM4SF4, TM4SF5, TM7SF3, TMEFF1, TMEM11, TMEM181, TNFRSF10A, TNFRSF10B, TNFRSF10D, TNFRSF11A, TNFRSF11B, TNFRSF12A, TNFRSF13B, TNFRSF13C, TNFRSF14, TNFRSF17, TNFRSF18, TNFRSF1A, TNFRSF1B, TNFRSF21, TNFRSF25, TNFRSF4, TNFRSF6B, TNFRSF8, TNFRSF9, TPRA1, TRAF2, TRAF3, TRAF5, TREM1, TREM2, TRHR, TSHR, TSPAN1, TSPAN10, TSPAN12, TSPAN13, TSPAN14, TSPAN15, TSPAN16, TSPAN17, TSPAN18, TSPAN19, TSPAN2, TSPAN31
TSPAN32, TSPAN4, TSPAN5, TSPAN6, TSPAN7, TSPAN8, TSPAN9, TYRO3, UNC5A, UNC5B, UNC5C, UNC5D, UPK1A, UPK1B, UTS2R, VIPR1, VIPR2, VLDLR, WLS, XCR1